Reaction: 3-carboxymethyl-3-hydroxy-acyl-[acyl-carrier protein] hydro-lyase
KEGG reaction R13242

Equation
3-Carboxymethyl-3-hydroxy-acyl-[acp] <=> 4-Carboxy-3-alkylbut-2-enoyl-[acyl-carrier protein] + H2O

Compounds
H2O (C00001, H2O)
4-Carboxy-3-alkylbut-2-enoyl-[acyl-carrier protein] (C22835, C5H4O3SR2)
3-Carboxymethyl-3-hydroxy-acyl-[acp] (C22847, C5H6O4SR2)

Enzymes
3-carboxymethyl-3-hydroxy-acyl-[acp] dehydratase (EC 4.2.1.181)

Cross-references
RHEA: 78998
